Disulfiram
Danio rerio, Comparative Toxicogenomics Database, MeSH D004221

Disulfiram results in decreased expression of mRNA:
- abcc4, ache, acin1a, actc1a, add1, add3a, aga, ahcyl2b, ahr2, aif1l, akt2, ammecr1, ankrd6b, arhgap10, atg4c, atl3, atp2a2b, atp5mg, bcl9, brd2a, brd7, cab39l1, calm2b, camk2a, cars1, caska, cavin4b, cbl, cdh11, cdkn1bb, clasrp, clptm1, cmtm4, col1a2, cpne3, cpsf6, crim1, cry4, csnk1g1, ctsc, dapk3, dctn1a, ddx5, dhrs3b, dnajb1a, dpf2, DVL3, dync1li2, ebf3a, efna1a, efnb1, efnb2a, efnb3b, ehd1a, ehd1b, eif5a, elf2b, elmo1, epha4a, ephb3a, ephx2, epn1a, eps15l1a, ergic2, ets1, etv5a, FAT1, fcho2, fer, fgfr3, fmr1, fxr2, gipc1, gldc, gna11b, gnb1l, gnsb, gpd1l, gpsm1b, gsk3ba, h3f3c, hells, hmga2, hnrnpl, hnrnpub, hspa9, hspd1, htra1b, igf1ra, igf2bp3, il1rl1, insig2, irf2bp2b, ism1, itga5, jag1b, jak1, kat6a, kctd15b, kdm6bb, kdm7aa, kif1b, kpna3, ldb1b, ldlra, lmnb1, maco1a, mafb, mafk, mapk1, mbnl2, mbnl3, mcamb, met, mknk2b, mxc, nap1l1, ncam1a, ncam2b, nckap1, ndnl2, nfat5a, nfia, nsfa, nucb1, nucks1a, nudt3b, opa1, orai1b, otud7b, pabpn1, pafah1b1a, pafah1b1b, pak2a, pax6b, pbx4, pcdh1g5, pcdh2a39, pcyt2, pde4ba, pdgfra, pds5b, pkd2, pknox2, pla2g4aa, plpp3, pnp5b, pola1, ppp1r10, PPP2R5C (PMID 20530235)
- prkar1aa, prmt7, psmb3, ptenb, pter, ptpn11a, PURA, pvalb4, qdpra, qkia, rab23, rarga, rb1, rbks, rbpja, rflna, rhpn2, rpl18, rpl39, rpl6, rps10, rps26l, rps28, rsrc2, rtn4rl1b, runx1, runx3, sec31a, serpinb1l3, sfxn2, sgcb, skia, skib, slc12a2, slit2, slit3, sltm, smarcc1a, smc2, snx27a, sox9a, spryd3, ssb, st3gal2, stau2, stom, tbx2b, tbx3a, tcf12, tcf4, tent5c, tlcd4b, tll1, tmpoa, tnfsf10l, top2b, tpm4a, tsc1a, tsc22d3, tubb4bb, tyro3, ube2q1, ube2r2, ube4b, uck1, upf1, usf2, usp42, utp15, vangl2, vat1 (PMID 20530235)

Disulfiram results in increased expression of mRNA:
- arl6ip5a, camk2d2, ccnq, cdc42l2, cebpg, col9a2, derl1, dynlt3, fabp7a, fth1b, gna14, hes4, hoxb5b, ltv1, mat1a, meig1, mpdu1a, mpped2, myd88, nitr3d, nitr4a, nme4, nr2f5, osbpl3a, pgm3, pou3f3b, ppa2, PRKCD, rgs2, rgs3a, rgs8, slc35f2, slc43a2b, st6galnac5b, stap2a, sulf1, tmed1a, tmx2a, tsc22d3, ucp2, vamp8 (PMID 20530235)

Disulfiram affects the expression of mRNA:
- col2a1a (PMID 20530235)

Interactions in context:
- LOX results in decreased susceptibility to Disulfiram (PMID 20045017)
- LOXL1 results in decreased susceptibility to Disulfiram (PMID 20045017)
- LOXL5B results in decreased susceptibility to Disulfiram (PMID 20045017)
- Disulfiram binds to and results in increased activity of THRB protein (PMID 33049310)

Effects on cell and tissue processes:
- Disulfiram results in decreased notochord morphogenesis, in Notochord (PMID 24136191)
